# Myb/SANT
Organism: Homo sapiens
Source: Lambert2018, binding domain

Members (38):
- BACC1, CDC5L, CHD2, CRAMP1, DMTF1, DNAJC1, DNAJC2, MIDEAS, MIER1, MIER2, MIER3, MIS18BP1, MSANTD4, MYB, MYBL1, MYBL2, MYPOP, MYSM1, NCOR1, NCOR2, PRDM11, RCOR1, RCOR2, RCOR3, SANBR, SMARCA1, SMARCA5, SMARCC1, SMARCC2, SNAPC4, TADA2A, TADA2B, TERB1, TERF1, TERF2, TERF2IP, TTF1, ZZZ3